A drug group

Class:
- Neuropsychiatric agent

Name of this drug group: Dopamine agonist
KEGG drug group DG01472

Members:
- Dopamine D1-receptor agonist
- DG00226  Fenoldopam
- D07946  Fenoldopam (INN)
- D00613  Fenoldopam mesylate (USP)
- DG03111  Mevidalen
- D11826  Mevidalen (USAN)
- D11822  Mevidalen hydroxybenzoate (USAN)
- D02775  Adrogolide hydrochloride (USAN)
- D13239  Glovadalen (USAN/INN)
- Dopamine D2-receptor agonist
- DG00833  Dihydroergotamine
- D07837  Dihydroergotamine (INN)
- D02211  Dihydroergotamine mesylate (USP); Dihydroergotamine mesilate (JP19)  <US>
- D07838  Dihydroergotamine tartrate
- DG00834  Ergotamine
- D07906  Ergotamine (INN)
- D00679  Ergotamine tartrate (JP19/USP)  <US>
- DG00453  Lisuride
- D08132  Lisuride (INN)
- D01462  Lisuride maleate (JAN)
- DG00452  Bromocriptine
- D03165  Bromocriptine (USAN/INN)
- D00780  Bromocriptine mesylate (USP); Bromocriptine mesilate (JP19)  <JP/US>
- DG00862  Ropinirole
- D08489  Ropinirole (USAN/INN)
- D00784  Ropinirole hydrochloride (JAN/USP)  <JP/US>
- D00987  Cabergoline (JP19/USP/INN)  <JP/US>
- D05768  Rotigotine (JAN/USAN/INN)  <JP/US>
- D04820  Lurasidone hydrochloride (JAN/USAN)  <JP/US>
- DG00454  Quinagolide
- D07217  Quinagolide (INN/BAN)
- D08457  Quinagolide hydrochloride (BAN)
- D01348  Terguride (JAN/INN)
- DG01319  Lergotrile
- D04693  Lergotrile (USAN/INN)
- D04694  Lergotrile mesylate (USAN)
- DG01326  Talipexole
- D08558  Talipexole (INN)
- D01505  Talipexole hydrochloride (JAN)
- D05677  Quinelorane hydrochloride (USAN)
- D05832  Sibenadet hydrochloride (USAN)
- Dopamine
- D07870  Dopamine (INN)
- D00633  Dopamine hydrochloride (JP19/USP)  <JP/US>
- Dopexamine
- D03891  Dopexamine (USAN/INN)
- D03892  Dopexamine hydrochloride (USAN)
- Ibopamine
- D04488  Ibopamine (USAN/INN)
- D08057  Ibopamine hydrochloride
- D00059  Levodopa (JP19/USP/INN)  <JP/US>
- Pergolide
- D08339  Pergolide (INN)
- D00502  Pergolide mesylate (USP); Pergolide mesilate (JAN)  <JP>
- Pramipexole
- D05575  Pramipexole (USAN/INN)
- D00559  Pramipexole dihydrochloride (USP); Pramipexole hydrochloride hydrate (JAN)  <JP/US>
- Apomorphine
- D07460  Apomorphine (BAN)
- D02004  Apomorphine hydrochloride (USP); Apomorphine hydrochloride hydrate (JAN)  <JP/US>
- D07305  Piribedil (INN)
- D03214  Aplindore fumarate (USAN)
- D03494  Ciladopa hydrochloride (USAN)
- D05682  Quinpirole hydrochloride (USAN)
- D12766  Razpipadon (USAN/INN)
- D11839  Foslevodopa (JAN/USAN/INN)
